Tetrachlorodibenzodioxin (part 35 of 41)
Mus musculus, Comparative Toxicogenomics Database, MeSH D013749

- [Tetrachlorodibenzodioxin co-treated with Lipopolysaccharides] results in decreased methylation of RRP7A gene (PMID 21212295)
- [TIPARP gene mutant form results in increased susceptibility to Tetrachlorodibenzodioxin] which results in decreased expression of RRP8 mRNA (PMID 25975270)
- [Tetrachlorodibenzodioxin co-treated with Ethinyl Estradiol] results in increased expression of RRP9 mRNA (PMID 17942748)
- [Tetrachlorodibenzodioxin co-treated with Ethinyl Estradiol] results in increased expression of RRS1 mRNA (PMID 17942748)
- [Tetrachlorodibenzodioxin co-treated with Ethinyl Estradiol] results in increased expression of RSF1 mRNA (PMID 17942748)
- [Tetrachlorodibenzodioxin co-treated with Ethinyl Estradiol] results in increased expression of RSPH1 mRNA (PMID 17942748)
- [TIPARP gene mutant form results in increased susceptibility to Tetrachlorodibenzodioxin] which results in decreased expression of RSPRY1 mRNA (PMID 25975270)
- [Tetrachlorodibenzodioxin co-treated with Ethinyl Estradiol] results in increased expression of RTCA mRNA (PMID 17942748)
- [Tetrachlorodibenzodioxin co-treated with Ethinyl Estradiol] results in increased expression of RTF1 mRNA (PMID 17942748)
- [Tetrachlorodibenzodioxin co-treated with Ethinyl Estradiol] results in increased expression of RTKN mRNA (PMID 17942748)
- [Tetrachlorodibenzodioxin co-treated with Ethinyl Estradiol] results in increased expression of RTN4R mRNA (PMID 17942748)
- [Tetrachlorodibenzodioxin co-treated with Ethinyl Estradiol] results in increased expression of RUFY2 mRNA (PMID 17942748)
- [Tetrachlorodibenzodioxin co-treated with Ethinyl Estradiol] results in increased expression of RUNDC3A mRNA (PMID 17942748)
- [TIPARP gene mutant form results in increased susceptibility to Tetrachlorodibenzodioxin] which results in decreased expression of RUSC1 mRNA (PMID 25975270)
- [Tetrachlorodibenzodioxin co-treated with Ethinyl Estradiol] results in increased expression of RUVBL2 mRNA (PMID 17942748)
- [TIPARP gene mutant form results in increased susceptibility to Tetrachlorodibenzodioxin] which results in increased expression of RXRG mRNA (PMID 25975270)
- [Tetrachlorodibenzodioxin co-treated with Ethinyl Estradiol] results in increased expression of RXYLT1 mRNA (PMID 17942748)
- Tacrolimus inhibits the reaction [Tetrachlorodibenzodioxin results in increased expression of RYR1 protein] (PMID 18172213, 18172886)
- [TIPARP gene mutant form results in increased susceptibility to Tetrachlorodibenzodioxin] which results in increased expression of RYR3 mRNA (PMID 25975270)
- [Tetrachlorodibenzodioxin co-treated with Ethinyl Estradiol] results in increased expression of S100A10 mRNA (PMID 17942748)
- [Tetrachlorodibenzodioxin co-treated with Ethinyl Estradiol] results in increased expression of S100A11 mRNA (PMID 17942748)
- [Tetrachlorodibenzodioxin co-treated with Ethinyl Estradiol] results in increased expression of S100A14 mRNA (PMID 17942748)
- [Tetrachlorodibenzodioxin co-treated with Ethinyl Estradiol] results in increased expression of S100A16 mRNA (PMID 17942748)
- [Tetrachlorodibenzodioxin co-treated with 4-(N-methyl-N-nitrosamino)-1-(3-pyridyl)-1-butanone] results in decreased expression of S100A4 mRNA (PMID 21167638)
- [Tetrachlorodibenzodioxin co-treated with Ethinyl Estradiol] results in increased expression of S100A5 mRNA (PMID 17942748)
- [Tetrachlorodibenzodioxin co-treated with Ethinyl Estradiol] results in increased expression of S100A6 mRNA (PMID 17942748)
- [Tetrachlorodibenzodioxin co-treated with Ethinyl Estradiol] results in increased expression of S100A8 mRNA (PMID 17942748)
- [TIPARP gene mutant form results in increased susceptibility to Tetrachlorodibenzodioxin] which results in increased expression of S1PR1 mRNA (PMID 25975270)
- [TIPARP gene mutant form results in increased susceptibility to Tetrachlorodibenzodioxin] which results in increased expression of S1PR3 mRNA (PMID 25975270)
- [TIPARP gene mutant form results in increased susceptibility to Tetrachlorodibenzodioxin] which results in decreased expression of S1PR5 mRNA (PMID 25975270)
- [Tetrachlorodibenzodioxin co-treated with Ethinyl Estradiol] results in increased expression of SAA1 mRNA (PMID 17942748)
- [TIPARP gene mutant form results in increased susceptibility to Tetrachlorodibenzodioxin] which results in decreased expression of SAA1 mRNA (PMID 25975270)
- 2,4,5,2',4',5'-hexachlorobiphenyl inhibits the reaction [Tetrachlorodibenzodioxin results in increased expression of SAA3 mRNA] (PMID 21851831)
- [TIPARP gene mutant form results in increased susceptibility to Tetrachlorodibenzodioxin] which results in increased expression of SAMD4 mRNA (PMID 25975270)
- [Tetrachlorodibenzodioxin co-treated with Ethinyl Estradiol] results in increased expression of SAMSN1 mRNA (PMID 17942748)
- [Tetrachlorodibenzodioxin co-treated with Ethinyl Estradiol] results in increased expression of SAP18 mRNA (PMID 17942748)
- [TIPARP gene mutant form results in increased susceptibility to Tetrachlorodibenzodioxin] which results in increased expression of SAP30 mRNA (PMID 25975270)
- [Tetrachlorodibenzodioxin co-treated with Ethinyl Estradiol] results in increased expression of SAR1A mRNA (PMID 17942748)
- [Tetrachlorodibenzodioxin co-treated with Ethinyl Estradiol] results in increased expression of SARDH mRNA (PMID 17942748)
- [Tetrachlorodibenzodioxin co-treated with Ethinyl Estradiol] results in increased expression of SATB1 mRNA (PMID 17942748)
- [Tetrachlorodibenzodioxin co-treated with Ethinyl Estradiol] results in increased expression of SAV1 mRNA (PMID 17942748)
- [Tetrachlorodibenzodioxin co-treated with Ethinyl Estradiol] results in increased expression of SBF1 mRNA (PMID 17942748)
- [Tetrachlorodibenzodioxin co-treated with 2,4,5,2',4',5'-hexachlorobiphenyl co-treated with Diethylhexyl Phthalate co-treated with bisphenol A] results in decreased expression of SC5D mRNA (PMID 28433925)
- [Tetrachlorodibenzodioxin co-treated with Ethinyl Estradiol] results in increased expression of SCAMP1 mRNA (PMID 17942748)
- [TIPARP gene mutant form results in increased susceptibility to Tetrachlorodibenzodioxin] which results in decreased expression of SCAMP1 mRNA (PMID 25975270)
- [Tetrachlorodibenzodioxin co-treated with Ethinyl Estradiol] results in increased expression of SCAMP5 mRNA (PMID 17942748)
- [Tetrachlorodibenzodioxin co-treated with Ethinyl Estradiol] results in increased expression of SCAND1 mRNA (PMID 17942748)
- [Tetrachlorodibenzodioxin co-treated with 2,4,5,2',4',5'-hexachlorobiphenyl co-treated with Diethylhexyl Phthalate co-treated with bisphenol A] results in decreased expression of SCAP mRNA (PMID 28433925)
- [TIPARP gene mutant form results in increased susceptibility to Tetrachlorodibenzodioxin] which results in decreased expression of SCARA5 mRNA (PMID 25975270)
- [TIPARP gene mutant form results in increased susceptibility to Tetrachlorodibenzodioxin] which results in increased expression of SCARB1 mRNA (PMID 25975270)
- [Dietary Fats affects the susceptibility to Tetrachlorodibenzodioxin] which results in increased expression of SCD1 mRNA (PMID 28774668)
- [Dietary Sucrose co-treated with Dietary Fats co-treated with bisphenol A co-treated with Diethylhexyl Phthalate co-treated with Tetrachlorodibenzodioxin co-treated with 2,4,5,2',4',5'-hexachlorobiphenyl] results in increased expression of SCD1 mRNA (PMID 30722647)
- SCD1 protein affects the reaction [Tetrachlorodibenzodioxin results in increased abundance of Triglycerides] (PMID 21890736)
- SCD1 protein affects the susceptibility to Tetrachlorodibenzodioxin (PMID 21890736)
- SRC protein promotes the reaction [Tetrachlorodibenzodioxin inhibits the reaction [[Ascorbic Acid co-treated with beta-glycerophosphoric acid] results in increased expression of SCD1 mRNA]] (PMID 14505802)
- [Tetrachlorodibenzodioxin co-treated with Ethinyl Estradiol] results in decreased expression of SCD1 mRNA (PMID 17942748)
- Tetrachlorodibenzodioxin inhibits the reaction [[Ascorbic Acid co-treated with beta-glycerophosphoric acid] results in increased expression of SCD1 mRNA] (PMID 14505802)
- Tetrachlorodibenzodioxin results in increased activity of and results in increased expression of SCD1 protein (PMID 21890736)
- [Tetrachlorodibenzodioxin results in increased expression of SCD1 mRNA] which affects the abundance of Fatty Acids (PMID 21890736)
- 2,4,5,2',4',5'-hexachlorobiphenyl inhibits the reaction [Tetrachlorodibenzodioxin results in increased expression of SCD2 mRNA] (PMID 21851831)
- [Tetrachlorodibenzodioxin co-treated with Ethinyl Estradiol] results in increased expression of SCD2 mRNA (PMID 17942748)
- [Tetrachlorodibenzodioxin co-treated with Ethinyl Estradiol] results in increased expression of SCG3 mRNA (PMID 17942748)
- [Tetrachlorodibenzodioxin co-treated with Ethinyl Estradiol] results in decreased expression of SCG5 mRNA (PMID 17942748)
- [Tetrachlorodibenzodioxin co-treated with Ethinyl Estradiol] results in increased expression of SCGB1B2 mRNA (PMID 17942748)
- [Tetrachlorodibenzodioxin co-treated with Ethinyl Estradiol] results in increased expression of SCGN mRNA (PMID 17942748)
- [Tetrachlorodibenzodioxin co-treated with Ethinyl Estradiol] results in increased expression of SCNM1 mRNA (PMID 17942748)
- [Tetrachlorodibenzodioxin co-treated with Ethinyl Estradiol] results in increased expression of SCOC mRNA (PMID 17942748)
- [Tetrachlorodibenzodioxin co-treated with Ethinyl Estradiol] results in increased expression of SCP2 mRNA (PMID 17942748)
- [Decitabine co-treated with Tetrachlorodibenzodioxin] results in decreased expression of SCPEP1 mRNA (PMID 15251184)
- [TIPARP gene mutant form results in increased susceptibility to Tetrachlorodibenzodioxin] which results in increased expression of SCPEP1 mRNA (PMID 25975270)
- [Tetrachlorodibenzodioxin co-treated with Ethinyl Estradiol] results in increased expression of SCYL1 mRNA (PMID 17942748)
- [Tetrachlorodibenzodioxin co-treated with Ethinyl Estradiol] results in increased expression of SDAD1 mRNA (PMID 17942748)
- [Tetrachlorodibenzodioxin co-treated with Ethinyl Estradiol] results in increased expression of SDC1 mRNA (PMID 17942748)
- Tetrachlorodibenzodioxin inhibits the reaction [CpG ODN 1826 results in increased expression of SDC1 protein] (PMID 20348231)
- Tetrachlorodibenzodioxin inhibits the reaction [Lipopolysaccharides results in increased expression of SDC1 protein] (PMID 20348231)
- Tetrachlorodibenzodioxin inhibits the reaction [resiquimod results in increased expression of SDC1 protein] (PMID 20348231)
- [Tetrachlorodibenzodioxin co-treated with Ethinyl Estradiol] results in decreased expression of SDC2 mRNA (PMID 17942748)
- [Tetrachlorodibenzodioxin co-treated with Ethinyl Estradiol] results in increased expression of SDHB mRNA (PMID 17942748)
- [Tetrachlorodibenzodioxin co-treated with Ethinyl Estradiol] results in increased expression of SDHC mRNA (PMID 17942748)
- [Tetrachlorodibenzodioxin co-treated with Ethinyl Estradiol] results in increased expression of SDHD mRNA (PMID 17942748)
- [Tetrachlorodibenzodioxin co-treated with 2,4,5,2',4',5'-hexachlorobiphenyl co-treated with Diethylhexyl Phthalate co-treated with bisphenol A] results in decreased expression of SDR9C7 mRNA (PMID 28433925)
- [Tetrachlorodibenzodioxin co-treated with Ethinyl Estradiol] results in increased expression of SDS mRNA (PMID 17942748)
- [TIPARP gene mutant form results in increased susceptibility to Tetrachlorodibenzodioxin] which results in decreased expression of SDS mRNA (PMID 25975270)
- [Tetrachlorodibenzodioxin co-treated with Ethinyl Estradiol] results in increased expression of SEC11A mRNA (PMID 17942748)
- [Tetrachlorodibenzodioxin co-treated with Ethinyl Estradiol] results in increased expression of SEC11C mRNA (PMID 17942748)
- [Tetrachlorodibenzodioxin affects the methylation of SEC14L2 intron] which results in increased expression of SEC14L2 mRNA (PMID 33017471, 33017471)
- [Tetrachlorodibenzodioxin co-treated with Ethinyl Estradiol] results in increased expression of SEC14L4 mRNA (PMID 17942748)
- [TIPARP gene mutant form results in increased susceptibility to Tetrachlorodibenzodioxin] which results in increased expression of SEC16A mRNA (PMID 25975270)
- [Tetrachlorodibenzodioxin co-treated with Ethinyl Estradiol] results in increased expression of SEC23B mRNA (PMID 17942748)
- [Tetrachlorodibenzodioxin co-treated with Ethinyl Estradiol] results in increased expression of SEC31A mRNA (PMID 17942748)
- [Tetrachlorodibenzodioxin co-treated with Ethinyl Estradiol] results in increased expression of SEC61A1 mRNA (PMID 17942748)
- [Tetrachlorodibenzodioxin co-treated with Ethinyl Estradiol] results in increased expression of SEC61G mRNA (PMID 17942748)
- [Tetrachlorodibenzodioxin co-treated with Ethinyl Estradiol] results in increased expression of SEC63 mRNA (PMID 17942748)
- [Decitabine co-treated with Tetrachlorodibenzodioxin] results in decreased expression of SEL1L mRNA (PMID 15251184)
- [TIPARP gene mutant form results in increased susceptibility to Tetrachlorodibenzodioxin] which results in increased expression of SELENBP1 mRNA (PMID 25975270)
- [TIPARP gene mutant form results in increased susceptibility to Tetrachlorodibenzodioxin] which results in increased expression of SELENBP2 mRNA (PMID 25975270)
- [TIPARP gene mutant form results in increased susceptibility to Tetrachlorodibenzodioxin] which results in increased expression of SELENOI mRNA (PMID 25975270)
- [Tetrachlorodibenzodioxin co-treated with Ethinyl Estradiol] results in increased expression of SELENOM mRNA (PMID 17942748)
- [Tetrachlorodibenzodioxin co-treated with bisphenol A co-treated with 2,4,5,2',4',5'-hexachlorobiphenyl co-treated with Diethylhexyl Phthalate co-treated with Dietary Fats] results in decreased expression of SELENOP mRNA (PMID 23756648)
- [Tetrachlorodibenzodioxin co-treated with Ethinyl Estradiol] results in decreased expression of SELENOP mRNA (PMID 17942748)
- [Decitabine co-treated with Tetrachlorodibenzodioxin] results in decreased expression of SELENOS mRNA (PMID 15251184)
- [Tetrachlorodibenzodioxin co-treated with Ethinyl Estradiol] results in increased expression of SELENOS mRNA (PMID 17942748)
- [TIPARP gene mutant form results in increased susceptibility to Tetrachlorodibenzodioxin] which results in decreased expression of SELP mRNA (PMID 25975270)
- [Tetrachlorodibenzodioxin co-treated with Ethinyl Estradiol] results in increased expression of SEM1 mRNA (PMID 17942748)
- [Tetrachlorodibenzodioxin co-treated with Ethinyl Estradiol] results in increased expression of SEMA3F mRNA (PMID 17942748)
- [Tetrachlorodibenzodioxin co-treated with Ethinyl Estradiol] results in increased expression of SEMA4A mRNA (PMID 17942748)
- [Tetrachlorodibenzodioxin affects the methylation of SEMA4G promoter] which results in decreased expression of SEMA4G mRNA (PMID 33017471, 33017471)
- [Tetrachlorodibenzodioxin affects the methylation of SEMA5B intron] which results in decreased expression of SEMA5B mRNA (PMID 33017471, 33017471)
- [Tetrachlorodibenzodioxin co-treated with Ethinyl Estradiol] results in increased expression of SEMA6D mRNA (PMID 17942748)
- [Tetrachlorodibenzodioxin co-treated with Ethinyl Estradiol] results in increased expression of SEMA7A mRNA (PMID 17942748)
- [Tetrachlorodibenzodioxin co-treated with Ethinyl Estradiol] results in increased expression of SENP1 mRNA (PMID 17942748)
- [Tetrachlorodibenzodioxin co-treated with Ethinyl Estradiol] results in increased expression of SENP6 mRNA (PMID 17942748)
- [TIPARP gene mutant form results in increased susceptibility to Tetrachlorodibenzodioxin] which results in decreased expression of SEPTIN10 mRNA (PMID 25975270)
- [Tetrachlorodibenzodioxin affects the methylation of SERF1 promoter] which results in increased expression of SERF1 mRNA (PMID 33017471, 33017471)
- [Tetrachlorodibenzodioxin co-treated with Ethinyl Estradiol] results in increased expression of SERF1 mRNA (PMID 17942748)
- [Tetrachlorodibenzodioxin co-treated with Ethinyl Estradiol] results in increased expression of SERF2 mRNA (PMID 17942748)
- [Tetrachlorodibenzodioxin co-treated with Lipopolysaccharides] results in decreased methylation of SERHL gene (PMID 21212295)
- [TIPARP gene mutant form results in increased susceptibility to Tetrachlorodibenzodioxin] which results in increased expression of SERP2 mRNA (PMID 25975270)
- [Tetrachlorodibenzodioxin co-treated with Ethinyl Estradiol] results in increased expression of SERPINA1A mRNA (PMID 17942748)
- [Tetrachlorodibenzodioxin co-treated with Ethinyl Estradiol] results in increased expression of SERPINA1E mRNA (PMID 17942748)
- [TIPARP gene mutant form results in increased susceptibility to Tetrachlorodibenzodioxin] which results in decreased expression of SERPINA3F mRNA (PMID 25975270)
- [TIPARP gene mutant form results in increased susceptibility to Tetrachlorodibenzodioxin] which results in decreased expression of SERPINA3K mRNA (PMID 25975270)
- [Tetrachlorodibenzodioxin co-treated with Ethinyl Estradiol] results in decreased expression of SERPINA6 mRNA (PMID 17942748)
- TIPARP gene mutant form promotes the reaction [Tetrachlorodibenzodioxin results in decreased expression of SERPINA7 mRNA] (PMID 34129049)
- [TIPARP gene mutant form results in increased susceptibility to Tetrachlorodibenzodioxin] which results in decreased expression of SERPINA7 mRNA (PMID 25975270)
- [Tetrachlorodibenzodioxin co-treated with Ethinyl Estradiol] results in increased expression of SERPINB12 mRNA (PMID 17942748)
- [Tetrachlorodibenzodioxin co-treated with Ethinyl Estradiol] results in increased expression of SERPINB1A mRNA (PMID 17942748)
- [Tetrachlorodibenzodioxin co-treated with Ethinyl Estradiol] results in decreased expression of SERPINB5 mRNA (PMID 17942748)
- 2,4,5,2',4',5'-hexachlorobiphenyl promotes the reaction [Tetrachlorodibenzodioxin results in increased expression of SERPINB6A mRNA] (PMID 21851831)
- Cycloheximide promotes the reaction [Tetrachlorodibenzodioxin results in increased expression of SERPINE1 mRNA] (PMID 12111005)
- TIPARP gene mutant form promotes the reaction [Tetrachlorodibenzodioxin results in increased expression of SERPINE1 mRNA] (PMID 29873790)
- [TIPARP gene mutant form results in increased susceptibility to Tetrachlorodibenzodioxin] which results in increased expression of SERPINE1 mRNA (PMID 25975270)
- [Tetrachlorodibenzodioxin co-treated with Ethinyl Estradiol] results in increased expression of SERPINF1 mRNA (PMID 17942748)
- [Tetrachlorodibenzodioxin co-treated with Ethinyl Estradiol] results in increased expression of SERPINF2 mRNA (PMID 17942748)
- [Tetrachlorodibenzodioxin co-treated with Ethinyl Estradiol] results in decreased expression of SERPING1 mRNA (PMID 17942748)
- [Tetrachlorodibenzodioxin co-treated with Ethinyl Estradiol] results in increased expression of SERPINH1 mRNA (PMID 17942748)
- [Tetrachlorodibenzodioxin co-treated with Ethinyl Estradiol] results in increased expression of SERPINI1 mRNA (PMID 17942748)
- [Tetrachlorodibenzodioxin co-treated with Ethinyl Estradiol] results in increased expression of SERTAD1 mRNA (PMID 17942748)
- [TIPARP gene mutant form results in increased susceptibility to Tetrachlorodibenzodioxin] which results in decreased expression of SERTAD3 mRNA (PMID 25975270)
- [Tetrachlorodibenzodioxin affects the methylation of SESN1 intron] which results in decreased expression of SESN1 mRNA (PMID 33017471, 33017471)
- [Tetrachlorodibenzodioxin co-treated with Ethinyl Estradiol] results in increased expression of SESN1 mRNA (PMID 17942748)
- [Tetrachlorodibenzodioxin co-treated with Ethinyl Estradiol] results in increased expression of SET mRNA (PMID 17942748)
- [TIPARP gene mutant form results in increased susceptibility to Tetrachlorodibenzodioxin] which results in increased expression of SETD3 mRNA (PMID 25975270)
- [Tetrachlorodibenzodioxin co-treated with Ethinyl Estradiol] results in increased expression of SETDB1 mRNA (PMID 17942748)
- [Tetrachlorodibenzodioxin co-treated with Ethinyl Estradiol] results in increased expression of SF3A1 mRNA (PMID 17942748)
- [Tetrachlorodibenzodioxin co-treated with Ethinyl Estradiol] results in increased expression of SF3A3 mRNA (PMID 17942748)
- [Tetrachlorodibenzodioxin co-treated with Ethinyl Estradiol] results in increased expression of SF3B3 mRNA (PMID 17942748)
- [Tetrachlorodibenzodioxin affects the methylation of SFI1 intron] which results in decreased expression of SFI1 mRNA (PMID 33017471, 33017471)
- [Tetrachlorodibenzodioxin co-treated with Ethinyl Estradiol] results in increased expression of SFN mRNA (PMID 17942748)
- [Tetrachlorodibenzodioxin co-treated with Ethinyl Estradiol] results in increased expression of SFPQ mRNA (PMID 17942748)
- [Tetrachlorodibenzodioxin co-treated with Ethinyl Estradiol] results in increased expression of SFRP2 mRNA (PMID 17942748)
- [Tetrachlorodibenzodioxin co-treated with Ethinyl Estradiol] results in increased expression of SFSWAP mRNA (PMID 17942748)
- [Tetrachlorodibenzodioxin co-treated with Ethinyl Estradiol] results in increased expression of SFTPC mRNA (PMID 17942748)
- [Tetrachlorodibenzodioxin co-treated with Ethinyl Estradiol] results in increased expression of SFTPD mRNA (PMID 17942748)
- [Tetrachlorodibenzodioxin co-treated with Ethinyl Estradiol] results in increased expression of SFXN1 mRNA (PMID 17942748)
- [Tetrachlorodibenzodioxin affects the methylation of SGK1 intron] which results in decreased expression of SGK1 mRNA (PMID 33017471, 33017471)
- [TIPARP gene mutant form results in increased susceptibility to Tetrachlorodibenzodioxin] which results in increased expression of SGK1 mRNA (PMID 25975270)
- [Tetrachlorodibenzodioxin co-treated with Ethinyl Estradiol] results in increased expression of SGK2 mRNA (PMID 17942748)
- [TIPARP gene mutant form results in increased susceptibility to Tetrachlorodibenzodioxin] which results in increased expression of SGPL1 mRNA (PMID 25975270)
- [Tetrachlorodibenzodioxin co-treated with Lipopolysaccharides] results in increased methylation of SGPP2 gene (PMID 21212295)
- [Tetrachlorodibenzodioxin co-treated with Ethinyl Estradiol] results in increased expression of SH2B1 mRNA (PMID 17942748)
- [Tetrachlorodibenzodioxin co-treated with Ethinyl Estradiol] results in increased expression of SH3BGRL3 mRNA (PMID 17942748)
- [Tetrachlorodibenzodioxin co-treated with Ethinyl Estradiol] results in increased expression of SH3BP1 mRNA (PMID 17942748)
- [TIPARP gene mutant form results in increased susceptibility to Tetrachlorodibenzodioxin] which results in decreased expression of SH3BP2 mRNA (PMID 25975270)
- [Tetrachlorodibenzodioxin co-treated with Ethinyl Estradiol] results in increased expression of SH3BP5 mRNA (PMID 17942748)
- [Tetrachlorodibenzodioxin co-treated with Ethinyl Estradiol] results in increased expression of SH3GL1 mRNA (PMID 17942748)
- [Tetrachlorodibenzodioxin co-treated with Ethinyl Estradiol] results in increased expression of SH3GLB1 mRNA (PMID 17942748)
- [Tetrachlorodibenzodioxin co-treated with Ethinyl Estradiol] results in increased expression of SH3GLB2 mRNA (PMID 17942748)
- [TIPARP gene mutant form results in increased susceptibility to Tetrachlorodibenzodioxin] which results in increased expression of SH3PXD2A mRNA (PMID 25975270)
- [Tetrachlorodibenzodioxin co-treated with Ethinyl Estradiol] results in increased expression of SH3RF2 mRNA (PMID 17942748)
- [Tetrachlorodibenzodioxin co-treated with Ethinyl Estradiol] results in increased expression of SHMT1 mRNA (PMID 17942748)
- [TIPARP gene mutant form results in increased susceptibility to Tetrachlorodibenzodioxin] which results in increased expression of SHROOM1 mRNA (PMID 25975270)
- [TIPARP gene mutant form results in increased susceptibility to Tetrachlorodibenzodioxin] which results in increased expression of SHROOM3 mRNA (PMID 25975270)
- [Tetrachlorodibenzodioxin co-treated with Ethinyl Estradiol] results in increased expression of SIAH2 mRNA (PMID 17942748)
- [TIPARP gene mutant form results in increased susceptibility to Tetrachlorodibenzodioxin] which results in decreased expression of SIAH2 mRNA (PMID 25975270)
- [Tetrachlorodibenzodioxin co-treated with 2,4,5,2',4',5'-hexachlorobiphenyl co-treated with Diethylhexyl Phthalate co-treated with bisphenol A] results in decreased expression of SIGMAR1 mRNA (PMID 28433925)
- [Tetrachlorodibenzodioxin co-treated with Ethinyl Estradiol] results in increased expression of SIGMAR1 mRNA (PMID 17942748)
- [TIPARP gene mutant form results in increased susceptibility to Tetrachlorodibenzodioxin] which results in increased expression of SIGMAR1 mRNA (PMID 25975270)
- [Tetrachlorodibenzodioxin co-treated with 2,4,5,2',4',5'-hexachlorobiphenyl co-treated with Diethylhexyl Phthalate co-treated with bisphenol A] results in increased expression of SIK1 mRNA (PMID 28433925)
- [TIPARP gene mutant form results in increased susceptibility to Tetrachlorodibenzodioxin] which results in decreased expression of SIK1 mRNA (PMID 25975270)
- [Tetrachlorodibenzodioxin co-treated with Ethinyl Estradiol] results in increased expression of SIL mRNA (PMID 17942748)
- [Tetrachlorodibenzodioxin co-treated with Ethinyl Estradiol] results in increased expression of SIN3B mRNA (PMID 17942748)
- [Tetrachlorodibenzodioxin co-treated with Ethinyl Estradiol] results in increased expression of SIPA1 mRNA (PMID 17942748)
- [TIPARP gene mutant form results in increased susceptibility to Tetrachlorodibenzodioxin] which results in increased expression of SIPA1L1 mRNA (PMID 25975270)
- [Tetrachlorodibenzodioxin co-treated with Ethinyl Estradiol] results in increased expression of SIRT3 mRNA (PMID 17942748)
- [Tetrachlorodibenzodioxin co-treated with Lipopolysaccharides] results in decreased methylation of SIX3 gene (PMID 21212295)
- [Tetrachlorodibenzodioxin co-treated with Lipopolysaccharides] results in increased methylation of SIX3 gene (PMID 21212295)
- [Tetrachlorodibenzodioxin co-treated with Ethinyl Estradiol] results in increased expression of SKAP2 mRNA (PMID 17942748)
- [Tetrachlorodibenzodioxin co-treated with Ethinyl Estradiol] results in increased expression of SKIC2 mRNA (PMID 17942748)
- [Tetrachlorodibenzodioxin co-treated with Ethinyl Estradiol] results in increased expression of SKIL mRNA (PMID 17942748)
- [Tetrachlorodibenzodioxin co-treated with Ethinyl Estradiol] results in increased expression of SKP1 mRNA (PMID 17942748)
- [Tetrachlorodibenzodioxin co-treated with Ethinyl Estradiol] results in increased expression of SKP2 mRNA (PMID 17942748)
- [TIPARP gene mutant form results in increased susceptibility to Tetrachlorodibenzodioxin] which results in decreased expression of SLA mRNA (PMID 25975270)
- [Tetrachlorodibenzodioxin co-treated with Ethinyl Estradiol] results in increased expression of SLAMF7 mRNA (PMID 17942748)
- [Tetrachlorodibenzodioxin co-treated with Ethinyl Estradiol] results in increased expression of SLBP mRNA (PMID 17942748)
- [TIPARP gene mutant form results in increased susceptibility to Tetrachlorodibenzodioxin] which results in decreased expression of SLC10A2 mRNA (PMID 25975270)
- [Tetrachlorodibenzodioxin co-treated with Ethinyl Estradiol] results in increased expression of SLC11A2 mRNA (PMID 17942748)
- [Tetrachlorodibenzodioxin co-treated with Lipopolysaccharides] results in increased methylation of SLC11A2 gene (PMID 21212295)
- Indomethacin inhibits the reaction [Tetrachlorodibenzodioxin results in decreased expression of SLC12A1 mRNA] (PMID 19782052)
- Indomethacin inhibits the reaction [Tetrachlorodibenzodioxin results in increased expression of SLC12A1 mRNA] (PMID 18617548)
- [Tetrachlorodibenzodioxin affects the methylation of SLC12A8 intron] which results in decreased expression of SLC12A8 mRNA (PMID 33017471, 33017471)
- [Tetrachlorodibenzodioxin co-treated with Ethinyl Estradiol] results in increased expression of SLC13A3 mRNA (PMID 17942748)
- [Tetrachlorodibenzodioxin co-treated with Ethinyl Estradiol] results in increased expression of SLC15A4 mRNA (PMID 17942748)
- [Tetrachlorodibenzodioxin co-treated with Ethinyl Estradiol] results in increased expression of SLC16A1 mRNA (PMID 17942748)
- [TIPARP gene mutant form results in increased susceptibility to Tetrachlorodibenzodioxin] which results in decreased expression of SLC16A10 mRNA (PMID 25975270)
- [Tetrachlorodibenzodioxin co-treated with Ethinyl Estradiol] results in increased expression of SLC16A3 mRNA (PMID 17942748)
- [TIPARP gene mutant form results in increased susceptibility to Tetrachlorodibenzodioxin] which results in increased expression of SLC17A8 mRNA (PMID 25975270)
- [TIPARP gene mutant form results in increased susceptibility to Tetrachlorodibenzodioxin] which results in increased expression of SLC18A2 mRNA (PMID 25975270)
- [Tetrachlorodibenzodioxin co-treated with Ethinyl Estradiol] results in increased expression of SLC19A1 mRNA (PMID 17942748)
- [Tetrachlorodibenzodioxin co-treated with Ethinyl Estradiol] results in increased expression of SLC1A1 mRNA (PMID 17942748)
- [Tetrachlorodibenzodioxin co-treated with Decitabine] results in increased expression of SLC1A2 mRNA (PMID 15251184)
- [Tetrachlorodibenzodioxin co-treated with Ethinyl Estradiol] results in increased expression of SLC1A2 mRNA (PMID 17942748)
- [Tetrachlorodibenzodioxin co-treated with Ethinyl Estradiol] results in increased expression of SLC1A4 mRNA (PMID 17942748)
- [TIPARP gene mutant form results in increased susceptibility to Tetrachlorodibenzodioxin] which results in increased expression of SLC1A4 mRNA (PMID 25975270)
